Pathway figure: Shifts in principal plant metabolites and metabolic pathways in response to drought conditions reported in 81 ecometabolomic studies
Paper: Ecometabolomics for a Better Understanding of Plant Responses and Acclimation to Abiotic Factors Linked to Global Change. Jordi Sardans, et al. Metabolites. 2020 Jun;10(6):239. PMC7345909, F1

Caption: Shifts in principal plant metabolites and metabolic pathways in response to drought conditions reported in 81 ecometabolomic studies. The numbers within the squares are the numbers of reports describing changes in photosynthetic tissue metabolite concentration and/or pathway activity under drought stress. Red numbers within red squares indicate significant increases; black numbers within black squares indicate significant decreases. Red arrows indicate upregulation of the metabolic pathway; bold black arrows indicate no changes.
